Type: synthetic organic, approved drug

Targets:
- farnesyl diphosphate synthase [FDPS] (inhibitor, inhibition; pIC50 8.2; human; PMID 18327899)
- farnesyl diphosphate synthase [FDPS] (inhibitor, inhibition; pKi 7.1; human; PMID 18327899)
- farnesyl diphosphate synthase [FDPS] (inhibitor, inhibition; pIC50 6.3; human; PMID 18327899)
- farnesyl diphosphate synthase [FDPS] (inhibitor, inhibition; pKi 9.4; human; PMID 18327899)
- farnesyl diphosphate synthase [FDPS] (inhibitor, inhibition; pIC50 8.4; human; PMID 10620343)
- farnesyl diphosphate synthase [FDPS] (inhibitor, inhibition; pIC50 8.2; human; PMID 11160603)
- farnesyl diphosphate synthase [FDPS] (inhibitor, inhibition, selective; pIC50 8.0; human; PMID 11160603)

Ligand: risedronate